Caption: Schematic illustrating the influence of Si on intracellular biochemical pathways in suspension cells of rice. Blue, red and black type in numbered proteins (P1–P20) indicates Si-induced up-regulation, down-regulation and unregulation, respectively. Arrows indicate the direction of regulation. CW, cell wall; PM, plasma membrane; ER, endoplasmic reticulum; TCA, tricarboxylic acid cycle; EMP, the Embden–Meyerhof–Parnas pathway, i.e. glycolysis; UDPG, uridine diphosphate glucose; G-6-P, glucose-6-phosphate; G-1-P: glucose-1-phosphate; F-1, 6-BP, fructose 1, 6-bisphosphate; Gly-3-P, d-glyceraldehyde 3-phosphate; DHAP, dihydroxyacetone phosphate; 2PG, 2-phosphoglycerate; PEP, phosphoenolpyruvate; OAA, oxaloacetic acid; GSH, glutathione; GSSG, glutathione disulfide; PCs, phytochelatins.
Paper: Cell wall-bound silicon optimizes ammonium uptake and metabolism in rice cells. Huachun Sheng, et al. Ann Bot. 2018 Aug;122(2):303-313. PMC6070024, F2
Pathway figure: Schematic illustrating the influence of Si on intracellular biochemical pathways in suspension cells of rice
